One subsystem of iJR904, a genome-scale metabolic model of Escherichia coli str. K-12 substr. MG1655: 10 reactions and 11 genes.

reaction | equation | compartment | EC | gene rule | PMID
Alanine racemase | L-Alanine <-> D-Alanine | cytosol | 5.1.1.1 | alr | -
D-Amino acid dehydrogenase | D-Alanine + FAD + H2O -> FADH2 + Ammonium + Pyruvate | cytosol | 1.4.99.1 | dadA | -
L-alanine transaminase | 2-Oxoglutarate + L-Alanine <-> L-Glutamate + Pyruvate | cytosol | 2.6.1.2 | - | -
Aspartate transaminase | 2-Oxoglutarate + L-Aspartate <-> L-Glutamate + Oxaloacetate | cytosol | 2.6.1.1 | aspC | -
Alanine racemase | L-Alanine -> D-Alanine | cytosol | 5.1.1.1 | dadX | -
Valine-pyruvate aminotransferase | 3-Methyl-2-oxobutanoate + L-Alanine -> Pyruvate + L-Valine | cytosol | 2.6.1.66 | avtA | -
L-asparaginase | L-Asparagine + H2O -> L-Aspartate + Ammonium | cytosol | 3.5.1.38, 3.5.5.4, 3.5.1.1 | ansA or ansB or iaaA | -
Asparagine synthase (glutamine-hydrolysing) | L-Aspartate + ATP + L-Glutamine + H2O -> AMP + L-Asparagine + L-Glutamate + H+ + Diphosphate | cytosol | 6.3.5.4 | asnB | -
Asparagine synthetase | L-Aspartate + ATP + Ammonium -> AMP + L-Asparagine + H+ + Diphosphate | cytosol | 6.3.1.1, 6.3.5.4 | asnA | -
L-aspartase | L-Aspartate -> Fumarate + Ammonium | cytosol | 4.3.1.1 | aspA | -

Subsystem: Alanine and Aspartate Metabolism